DasR regulon
Streptomyces griseus subsp. griseus NBRC 13350, RegPrecise 3

Biological process: N-acetylglucosamine utilization
Effector: Glucosamine-6-phosphate
Regulator family: GntR/Others
Regulator locus tag: SGR_2282
Regulog: DasR - Streptomycetaceae
Regulator type: Transcription factor
Regulation mode: repressor
Size: 42 genes in 31 operons
Method: comparative genomics reconstruction; positions are relative to the first gene's start codon

Regulated operons:
- SCO4286. Sites: AAAGGTCTAGTCCACT at -367 (score 5.1); AAAGGTCTGGACCAAG at -245 (score 4.7); GGTGGTGTAGACCTTC at -145 (score 4.4). Genes: SCO4286 (SGR_4057): Putative sugar ABC transporter, solute-binding protein.
- pdtaS. Site: TGTGGACTAGACCAAT at -161 (score 5.3). Genes: pdtaS (SGR_2275): Signal transduction histidine kinase, subgroup 2.
- chiD. Sites: AAAGGTCCAGACCTAT at -155 (score 4.6); ACTGGTCTAGTCCTCT at -133 (score 5). Genes: chiD (SGR_6088): Chitodextrinase precursor (EC 3.2.1.14).
- chiC. Sites: TTTGGTCCAGACCTCT at -151 (score 4.8); ATTGGTCCAGACCTTC at -130 (score 4.7). Genes: chiC (SGR_2160): Chitinase (EC 3.2.1.14).
- nagF. Site: ACTGGTGTAGACCAGT at -177 (score 4.8). Genes: nagF (SGR_4637): PTS system N-acetylglucosamine-specific EIIB component.
- dasA-dasB-dasC-hex. Sites: AAAGGTCTAGGCCAAG at -122 (score 4.8); ACTGGTCTAAACCATT at -98 (score 5). Genes: dasA (SGR_2281): Putative sugar ABC transporter sugar binding protein; dasB (SGR_2280): Putative sugar ABC transporter permease protein 1; dasC (SGR_2279): Putative sugar ABC transporter permease protein 2; hex (SGR_2278): Beta-hexosaminidase (EC 3.2.1.52).
- nagE2. Sites: ACTGGTCTACACCACT at -112 (score 5.1); AGTGGTCCAGACCACG at -95 (score 5.2). Genes: nagE2 (SGR_4635): PTS system, N-acetylglucosamine-specific IIB component (EC 2.7.1.69) / PTS system, N-acetylglucosamine-specific IIC component (EC 2.7.1.69).
- nagB. Site: ATTGGTCTATACCACC at -46 (score 5.1). Genes: nagB (SGR_2277): Glucosamine-6-phosphate deaminase (EC 3.5.99.6).
- chiA. Sites: AGAGGTCTTGACAACC at -79 (score 3.7); ATTGGTCTGGACCATG at -61 (score 5.1). Genes: chiA (SGR_1831): Chitinase (EC 3.2.1.14).
- SCO4240. Site: AGTGGACCAGACCACT at -67 (score 5.2). Genes: SCO4240 (SGR_4024): Putative sugar ABC transporter, ATP-binding subunit.
- nagK-nagA-pfk. Sites: GAAGGTCTACACCACC at -305 (score 4.4); CTTGGTCCAGACCTTT at -205 (score 4.7); AGTGGACTAGACCTTT at -83 (score 5.1). Genes: nagK (SGR_4056): N-acetylglucosamine kinase, ROK family (EC 2.7.1.59); nagA (SGR_4055): N-acetylglucosamine-6-phosphate deacetylase (EC 3.5.1.25); pfk (SGR_4054): Predicted 6-phosphofructokinase (EC 2.7.1.11).
- SCO7069. Site: ACAGGTCTGGACCATT at -25 (score 4.7). Genes: SCO7069 (SGR_1301): Putative sugar hydrolase.
- SCO2946-SCO2945-SCO2944-hex2. Site: AGTGGTCGAGACCACT at -111 (score 5.1). Genes: SCO2946 (SGR_4588): Sugar ABC transporter, sugar-binding protein; SCO2945 (SGR_4589): Sugar ABC transporter, permease protein 1; SCO2944 (SGR_4590): Sugar ABC transporter, permease protein 2; hex2 (SGR_4591): Beta-hexosaminidase (EC 3.2.1.52).
- dasR. Sites: AATGGTTTAGACCAGT at -197 (score 5); CTTGGCCTAGACCTTT at -173 (score 4.8). Genes: dasR (SGR_2282): Transcriptional regulator of N-Acetylglucosamine utilization, GntR family.
- chb. Sites: ATTGGTCTGGACATGT at -156 (score 4.1); CTTGGTCTAGACCGCA at -116 (score 4.5). Genes: chb (SGR_4707): Chitin binding protein.
- SCO1262. Site: ATTGGTCTTGACCAAG at -106 (score 4.8). Genes: SCO1262 (SGR_6265): Transcriptional regulator, GntR family.
- SCO6005-SCO6006-SCO6007. Site: AGTGGACTATACCTGT at -255 (score 4.6). Genes: SCO6005 (SGR_1502): Sugar ABC transporter sugar-binding protein; SCO6006 (SGR_1501): Sugar ABC transport system, permease protein; SCO6007 (SGR_1500): Sugar ABC transporter, permease protein 2.
- chiF. Sites: TCTGGTCTAGACCTTG at -186 (score 4.6); ACAGGTTCAGACCATG at -170 (score 4.1). Genes: chiF (SGR_3401): Putative chitinase, family19.
- chiE. Sites: ATTGGTCCGAACCATT at -143 (score 4.5); ACTGGTCTAGTCCTTC at -121 (score 4.6). Genes: chiE (SGR_6104): Chitinase (EC 3.2.1.14).
- chiA1. Sites: AGAGGTCTTGACAACT at -292 (score 4); ATTGGTCTGGACCAGT at -274 (score 5.2). Genes: chiA1 (SGR_2533): chitinase A.
- chiF. Sites: GATGGTCTAGACCTTG at -104 (score 4.7); ACAGGTCCAGACCATC at -88 (score 4.5). Genes: chiF (SGR_3400): Chitinase( EC:3.2.1.14 ).
- nagB2. Site: GGTGGTATAGACCAAT at -248 (score 5.1). Genes: nagB2 (SGR_2276): Glucosamine-6-phosphate deaminase [isomerizing], alternative (EC 3.5.99.6).
- chiB. Sites: TCTGGTCCAGACCTCT at -128 (score 4.6); GAAGGTCTGGACCATT at -107 (score 4.6). Genes: chiB (SGR_6727): Chitinase (EC 3.2.1.14).
- ptsH. Site: ACTGGTCTAGACAACC at -39 (score 4.5). Genes: ptsH (SGR_1684): Phosphocarrier protein of PTS system.
- SCO0914. Site: AATGGTCCATACCAAA at -103 (score 4.6). Genes: SCO0914 (SGR_701): Sugar ABC transporter, substrate-binding protein.
- chb2. Site: TATGGTCTAGTCCAAG at -171 (score 4.9). Genes: chb2 (SGR_6855): Chitin binding protein.
- lamA2-SGR_6490. Site: TCCGGTCTGGACCAGG at -112 (score 3.7). Genes: lamA2 (SGR_6489): glucan endo-1,3-beta-D-glucosidase/licheninase; SGR_6490: chitinase A.
- chb2. Site: CTTGGTCTAGACCAAG at -134 (score 5.3). Genes: chb2 (SGR_2956): Chitin binding protein.
- chiA2. Site: TATGGTCCAGACCAAT at -125 (score 5). Genes: chiA2 (SGR_2458): putative chitinase.
- chb2. Site: CTTGGTCTAGACCAAG at -83 (score 5.3). Genes: chb2 (SGR_4740): Chitin binding protein.
- nagE. Site: ACTGGTCTACACCAGT at -58 (score 4.8). Genes: nagE (SGR_4636): PTS system, N-acetylglucosamine-specific IIB component (EC 2.7.1.69) / PTS system, N-acetylglucosamine-specific IIC component (EC 2.7.1.69).
